Curated chemical-gene interactions, Comparative Toxicogenomics Database
Organism: Rattus norvegicus

The compound results in increased expression of mRNA:
- Fos (PMID 7534335)

The compound results in increased expression of protein:
- Fos (PMID 7534335)

Interactions in context:
- GABRB2 protein results in increased susceptibility to the compound (PMID 29038840)
- the compound inhibits the reaction [gamma-Aminobutyric Acid results in increased activity of GABRR3 protein] (PMID 10635063)

Compound: picrotoxinin (MeSH C022961)
